Organism: Homo sapiens
Source: CORUM
Cell line: 293T-REx cells
Purification: cosedimentation through density gradient; tandem affinity purification
Reference: PMID 22325352

Subunits (11):
- PHC3 (polyhomeotic homolog 3): Polyhomeotic-like protein 3
- CBX4 (chromobox 4): E3 SUMO-protein ligase CBX4
- SCMH1 (Scm polycomb group protein homolog 1): Polycomb protein SCMH1
- RNF2 (ring finger protein 2): E3 ubiquitin-protein ligase RING2
- PCGF2 (polycomb group ring finger 2): Polycomb group RING finger protein 2
- PHC2 (polyhomeotic homolog 2): Polyhomeotic-like protein 2
- CBX2 (chromobox 2): Chromobox protein homolog 2
- PHC1 (polyhomeotic homolog 1): Polyhomeotic-like protein 1
- CBX8 (chromobox 8): Chromobox protein homolog 8
- RING1 (ring finger protein 1): E3 ubiquitin-protein ligase RING1
- SCML1 (Scm polycomb group protein like 1): Sex comb on midleg-like protein 1

Complex: PRC1.2c complex
PCGF2 target genes were enriched for Gene Ontology terms such as epithelial cell differentiation and embryonic pattern specification.
Functions: regulation of DNA-templated transcription; PRC1 complex
